MNXR174058: uridine diphosphoacetylglucosamine-mucin beta-(1->6)-acetylglucosaminyltransferase

Reaction: UDP + GALACTOSYL-BETA-GALACTOSAMINYL-R = UDP-N-acetyl-alpha-D-glucosamine + BETA-D-GALACTOSYL-ETCETERA-GALACTOSAMINY
Not balanced or not checked.
Compounds:
- UDP (MNXM1102128; chebi:58223), C9H11N2O12P2, charge -3, SMILES O=C1C=CN([C@@H]2O[C@H](COP(=O)([O-])OP(=O)([O-])[O-])[C@@H](O)[C@H]2O)C(=O)N1
- GALACTOSYL-BETA-GALACTOSAMINYL-R (MNXM521768; seedM:cpd27097), C22H37N2O16*, charge 0, SMILES [*]O[C@H]1O[C@H](CO[C@@H]2O[C@H](CO)[C@@H](O)[C@H](O)[C@H]2NC(C)=O)[C@H](O)[C@H](O[C@@H]2O[C@H](CO)[C@H](O)[C@H](O)[C@H]2O)[C@H]1NC(C)=O
- UDP-N-acetyl-alpha-D-glucosamine (MNXM1104529; chebi:57705), C17H25N3O17P2, charge -2, SMILES CC(=O)N[C@H]1[C@@H](OP(=O)([O-])OP(=O)([O-])OC[C@H]2O[C@@H](N3C=CC(=O)NC3=O)[C@H](O)[C@@H]2O)O[C@H](CO)[C@@H](O)[C@@H]1O
- BETA-D-GALACTOSYL-ETCETERA-GALACTOSAMINY (MNXM491874; seedM:cpd22425), C14H24NO11*, charge 0, SMILES [*]O[C@H]1O[C@H](CO)[C@H](O)[C@H](O[C@@H]2O[C@H](CO)[C@H](O)[C@H](O)[C@H]2O)[C@H]1NC(C)=O
EC numbers: 2.4.1.102 (beta-1,3-galactosyl-O-glycosyl-glycoprotein beta-1,6-N-acetylglucosaminyltransferase)

The same reaction in each source database:
- ModelSEED rxn17493 (uridine diphosphoacetylglucosamine-mucin beta-(1->6)-acetylglucosaminyltransferase; 2.4.1.102-RXN.c; O-glycosyl-oligosaccharide-glycoprotein N-acetylglucosaminyltransferase I; UDP-N-acetyl-D-glucosamine:O-glycosyl-glycoprotein (N-acetyl-D-glucosamine to N-acetyl-D-galactosamine of beta-D-galactosyl-(1->3)-N-acetyl-D-galactosaminyl-R) 6-beta-N-acetyl-D-glucosaminyltransferase; UDP-N-acetyl-D-glucosamine:O-glycosyl-glycoprotein (N-acetyl-D-glucosamine to N-acetyl-D-galactosamine of beta-D-galactosyl-1,3-N-acetyl-D-galactosaminyl-R) beta-1,6-N-acetyl-D-glucosaminyltransferase; beta-1,3-galactosyl-O-glycosyl-glycoprotein beta-1,6-N-acetylglucosaminyltransferase; beta6-N-acetylglucosaminyltransferase; core 2 acetylglucosaminyltransferase; core 6-beta-GlcNAc-transferase A): UDP-N-acetylglucosamine + BETA-D-GALACTOSYL-ETCETERA-GALACTOSAMINY = UDP + GALACTOSYL-BETA-GALACTOSAMINYL-R
